Reaction: Succinyl-CoA + D-Aspartate <-> Coenzyme A + N-Succinyl-D-aspartate (SABIO-RK)
MetaNetX Reaction: MNXR133973

Geobacillus kaustophilus: Acyltransferases (EC 2.3.1), GK0925 (Q5L1H0). Source: Evolution of enzymatic activities in the enolase superfamily: N-succinylamino acid racemase and a new pathway for the irreversible conversion of D- to L-amino acids (PMID 16584181).
  - D-Aspartate + Succinyl-CoA => Coenzyme A + N-Succinyl-D-aspartate